Gene cluster studied by experiment.
Organism: Shinella sumterensis MEC087
Genome: NZ_MYFN02000025.1, 10359-16112
Loci: B5M41_RS25470-B5M41_RS25490 (B5M41_025360-B5M41_025380)
Evidence: recombinant protein expression, enzyme activity assay, liquid chromatography
PMID: 34910566

Genes in order:

B5M41_RS25470, 1-936 (-): transporter, TC 3.A.1.2.19
B5M41_RS25475, 929-2503 (-): transporter, TC 3.A.1.2.20
B5M41_RS25480, 2500-3666 (-): CAZyme, GH179
B5M41_RS25485, 3777-4898 (-): signal transduction protein, Peripla_BP_3
B5M41_RS25490, 4942-5754 (-): sugar phosphate isomerase/epimerase family protein

Together, these records describe levoglucosan degradation locus of Shinella sumterensis MEC087 (PUL0677).